Organism: Homo sapiens
Source: CORUM
Cell line: HeLa cells
Purification: coimmunoprecipitation
Reference: PMID 26824658

Subunits (2):
- LRRC8A (leucine rich repeat containing 8 VRAC subunit A): Volume-regulated anion channel subunit LRRC8A
- LRRC8C (leucine rich repeat containing 8 VRAC subunit C): Volume-regulated anion channel subunit LRRC8C

Complex: LRRC8A-LRRC8C complex
For full channel activity LRRC8A plus at least one other family member (LRRC8B, LRRC8C, LRRC8D or LRRC8E) is necessary. LRRC8C-E subunits associated with SWELL1 (LRRC8A) contribute to ion selectivity.
Functions: volume-sensitive anion channel activity; cell volume homeostasis
